MNXR119100: D-aminoacyl-tRNA deacylase

Reaction: a D-aminoacyl-[tRNA] (MNXM148784) + H2O (WATER) = a D-alpha-amino acid (MNXM774) + an uncharged tRNA (MNXM7850)
Not balanced or not checked.
EC numbers: 3.1.1.96 (D-aminoacyl-tRNA deacylase)

The same reaction in each source database:
- MetaCyc RXN-15041: a D-aminoacyl-[tRNA] + H2O => a D-amino acid + an uncharged tRNA + H+
